Organism: Homo sapiens

Regulation collected from pathway and interaction resources:
1. Signalling regulators without a cited paper, each acts on [this gene product]: TRIM24 [PhosphoPoint]
2. AR (Androgen receptor) regulates transcription of [this gene product] [HTRIdb; PMID 20610535]
3. FOXP3 (Forkhead box protein P3) regulates transcription of [this gene product] [HTRIdb; PMID 20554955]
4. ZNF263 (Zinc finger protein 263) regulates transcription of [this gene product] [ENCODE-proximal, JASPAR, PAZAR, DoRothEA confidence C; PMID 19887448]
5. Binding partners, no direction known: ABL1 [DOMINO, SPIKE; PMID 17474147]; ATRX [HPRD, SPIKE; PMID 16169070]; CRK [HINT, InnateDB, Lit-BM-17; PMID 23666597, 21988832]; EEF1A1 [HPRD, SPIKE; PMID 16169070]; EEF1G [HPRD, SPIKE; PMID 16169070]; FYN [DOMINO, SPIKE; PMID 17474147]; KAT5 [HPRD, Lit-BM-17, SPIKE; PMID 16169070]; LPL [HPRD, SPIKE; PMID 16169070]; NCK1 [DOMINO, SPIKE; PMID 17474147]; PIK3R1 [DOMINO, SPIKE; PMID 17474147]; ZZEF1 [HPRD, SPIKE; PMID 16169070]

Intercellular roles and location: intracellular, intracellular intercellular related, plasma membrane

Target: PTPN4
Identifier: P29074
Protein name: Tyrosine-protein phosphatase non-receptor type 4